MNXR198784: Galactokinase, chloroplast

Reaction: alpha-D-galactose 1-phosphate (MNXM1364213) + H(+) (MNXM1) + ADP (MNXM40333) = D-Galactose (MNXM1364488) + ATP (MNXM3)
Mass and charge balanced.
Compounds:
- alpha-D-galactose 1-phosphate (MNXM1364213; chebi:58336), C6H11O9P, charge -2, SMILES O=P([O-])([O-])O[C@H]1O[C@H](CO)[C@H](O)[C@H](O)[C@H]1O
- H(+) (MNXM1; mnx:PROTON), H, charge 1, SMILES [H+]
- ADP (MNXM40333; chebi:456216), C10H12N5O10P2, charge -3, SMILES NC1=NC=NC2=C1N=CN2[C@@H]1O[C@H](COP(=O)([O-])OP(=O)([O-])[O-])[C@@H](O)[C@H]1O
- D-Galactose (MNXM1364488; biggM:gal), C6H12O6, charge 0, SMILES OC[C@H]1O[C@H](O)[C@H](O)[C@@H](O)[C@H]1O
- ATP (MNXM3; chebi:30616), C10H12N5O13P3, charge -4, SMILES NC1=NC=NC2=C1N=CN2[C@@H]1O[C@H](COP(=O)([O-])OP(=O)([O-])OP(=O)([O-])[O-])[C@@H](O)[C@H]1O
EC numbers: 2.7.1.6 (galactokinase)

The same reaction in each source database:
- BiGG GALKh (Galactokinase, chloroplast): ADP C10H12N5O10P2 + Alpha-D-Galactose 1-phosphate + H+ = ATP C10H12N5O13P3 + D-Galactose
- BiGG GALKr (Galactokinase): ADP C10H12N5O10P2 + Alpha-D-Galactose 1-phosphate + H+ = ATP C10H12N5O13P3 + D-Galactose
- BiGG GALKx (Galactokinase): ADP C10H12N5O10P2 + H+ + Alpha-D-Galactose 1-phosphate = ATP C10H12N5O13P3 + D-Galactose
